MNXR123113: S-adenosylmethionine:tRNA ribosyltransferase-isomerase

Reaction: a 7-aminomethyl-7-deazaguanosine34 in tRNA (MNXM13191) + S-adenosyl-L-methionine (MNXM1363767) = an epoxyqueuosine34 in tRNA (MNXM13192) + adenine (MNXM168) + H(+) (MNXM1) + L-methionine (MNXM738804)
Mass and charge balanced.
Compounds:
- a 7-aminomethyl-7-deazaguanosine34 in tRNA (MNXM13191; metacycM:tRNA-with-7-aminomethyl-7-deazaguanine), C12H16N5O11P2*2, charge -1, SMILES [*]OP(=O)([O-])OC[C@H]1O[C@@H](N2C=C(C[NH3+])C3=C2N=C(N)NC3=O)[C@H](O)[C@@H]1OP(=O)([O-])O[*]
- S-adenosyl-L-methionine (MNXM1363767; chebi:59789), C15H23N6O5S, charge 1, SMILES C[S+](CC[C@H]([NH3+])C(=O)[O-])C[C@H]1O[C@@H](N2C=NC3=C2N=CN=C3N)[C@H](O)[C@@H]1O
- an epoxyqueuosine34 in tRNA (MNXM13192; metacycM:tRNAs-containing-epoxy-quenosine), C17H22N5O14P2*2, charge -1, SMILES [*]OP(=O)([O-])OC[C@H]1O[C@@H](N2C=C(C[NH2+]C3[C@@H](O)[C@@H](O)[C@@H]4O[C@H]34)C3=C2N=C(N)NC3=O)[C@H](O)[C@@H]1OP(=O)([O-])O[*]
- adenine (MNXM168; chebi:16708), C5H5N5, charge 0, SMILES NC1=C2N=CNC2=NC=N1
- H(+) (MNXM1; mnx:PROTON), H, charge 1, SMILES [H+]
- L-methionine (MNXM738804; chebi:57844), C5H11NO2S, charge 0, SMILES CSCC[C@H]([NH3+])C(=O)[O-]
EC numbers: 2.4.99.-; 2.4.99.17 (S-adenosylmethionine:tRNA ribosyltransferase-isomerase)

The same reaction in each source database:
- MetaCyc RXN0-1342: S-adenosyl-L-methionine + a 7-aminomethyl-7-deazaguanosine34 in tRNA => an epoxyqueuosine34 in tRNA + adenine + L-methionine + H+
- ModelSEED rxn25988 (S-adenosylmethionine:tRNA ribosyltransferase-isomerase; RXN0-1342.c): S-Adenosyl-L-methionine + tRNA-with-7-aminomethyl-7-deazaguanine = L-Methionine + H+ + Adenine + tRNAs-containing-epoxy-quenosine
